Curated chemical-gene interactions, Comparative Toxicogenomics Database
Organism: Rattus norvegicus

The compound results in increased expression of protein:
- Alb (PMID 22317828)
- Gsta2 (PMID 8406240)

The compound analog binds to protein:
- Esr1 (PMID 27420082)

The compound analog results in decreased activity of protein:
- Ggt1 (PMID 20171274)

The compound results in increased activity of protein:
- Gpt (PMID 22317828)

Interactions in context:
- [azo rubin S co-treated with the compound] results in increased expression of ALB protein (PMID 22317828)
- the compound inhibits the reaction [Doxorubicin results in increased expression of BAX mRNA] (PMID 39029857)
- the compound inhibits the reaction [Isoproterenol results in increased expression of BAX mRNA] (PMID 35430261)
- the compound inhibits the reaction [Doxorubicin results in decreased expression of BCL2 mRNA] (PMID 39029857)
- the compound inhibits the reaction [Isoproterenol results in increased expression of BCL2 mRNA] (PMID 35430261)
- the compound inhibits the reaction [Doxorubicin results in increased cleavage of CASP3 protein] (PMID 39029857)
- the compound inhibits the reaction [Isoproterenol results in increased cleavage of CASP3 protein] (PMID 35430261)
- the compound inhibits the reaction [Doxorubicin results in increased cleavage of CASP9 protein] (PMID 39029857)
- the compound inhibits the reaction [Isoproterenol results in increased cleavage of CASP9 protein] (PMID 35430261)
- the compound inhibits the reaction [Doxorubicin results in decreased activity of CAT protein] (PMID 39029857)
- the compound inhibits the reaction [Isoproterenol results in decreased activity of CAT protein] (PMID 35430261)
- the compound inhibits the reaction [Doxorubicin results in increased expression of CST3 protein] (PMID 39029857)
- [the compound co-treated with azo rubin S] results in increased activity of GPT protein (PMID 22317828)
- the compound inhibits the reaction [Doxorubicin results in increased expression of HAVCR1 protein] (PMID 39029857)
- the compound promotes the reaction [Isoproterenol results in increased expression of HMOX1 mRNA] (PMID 35430261)
- the compound promotes the reaction [Isoproterenol results in increased expression of HMOX1 protein] (PMID 35430261)
- the compound inhibits the reaction [Doxorubicin results in increased expression of IL1B protein] (PMID 39029857)
- the compound inhibits the reaction [Isoproterenol results in increased expression of IL1B protein] (PMID 35430261)
- the compound inhibits the reaction [Doxorubicin results in increased expression of IL6 protein] (PMID 39029857)
- the compound inhibits the reaction [Isoproterenol results in increased expression of IL6 protein] (PMID 35430261)
- the compound inhibits the reaction [Isoproterenol results in increased expression of KEAP1 mRNA] (PMID 35430261)
- the compound inhibits the reaction [Isoproterenol results in increased expression of KEAP1 protein] (PMID 35430261)
- the compound inhibits the reaction [Doxorubicin results in increased expression of LCN2 protein] (PMID 39029857)
- the compound inhibits the reaction [Doxorubicin results in increased expression of MYD88 mRNA] (PMID 39029857)
- the compound inhibits the reaction [Isoproterenol results in increased expression of MYD88 mRNA] (PMID 35430261)
- the compound inhibits the reaction [Isoproterenol results in increased expression of MYD88 protein] (PMID 35430261)
- the compound promotes the reaction [Isoproterenol results in increased expression of NFE2L2 mRNA] (PMID 35430261)
- the compound promotes the reaction [Isoproterenol results in increased expression of NFE2L2 protein] (PMID 35430261)
- the compound inhibits the reaction [Doxorubicin results in increased expression of NFKB1 mRNA] (PMID 39029857)
- the compound inhibits the reaction [Isoproterenol results in increased expression of RELA protein] (PMID 35430261)
- the compound inhibits the reaction [Doxorubicin results in increased expression of TLR4 mRNA] (PMID 39029857)
- the compound inhibits the reaction [Isoproterenol results in increased expression of TLR4 mRNA] (PMID 35430261)
- the compound inhibits the reaction [Isoproterenol results in increased expression of TLR4 protein] (PMID 35430261)
- the compound inhibits the reaction [Doxorubicin results in increased expression of TNF protein] (PMID 39029857)
- the compound inhibits the reaction [Isoproterenol results in increased expression of TNF protein] (PMID 35430261)
- the compound inhibits the reaction [Isoproterenol results in increased expression of TNNI3 protein] (PMID 35430261)

Effects on cell and tissue processes:
- the compound results in increased alkaline phosphatase activity, in Serum (PMID 22317828)
- [azo rubin S co-treated with the compound] results in increased alkaline phosphatase activity, in Serum (PMID 22317828)
- the compound affects creatinine metabolic process, in Serum (PMID 22317828)
- [the compound affects creatinine metabolic process] which results in increased abundance of Creatinine, in Serum (PMID 22317828)
- the compound inhibits the reaction [[Doxorubicin affects creatinine metabolic process] which results in increased abundance of Creatinine], in Serum (PMID 39029857)
- [azo rubin S co-treated with the compound] affects creatinine metabolic process, in Serum (PMID 22317828)
- [[azo rubin S co-treated with the compound] affects creatinine metabolic process] which results in increased abundance of Creatine, in Serum (PMID 22317828)
- the compound inhibits the reaction [[Doxorubicin results in increased detection of oxidative stress] which results in decreased abundance of Glutathione], in Heart (PMID 39029857)
- the compound inhibits the reaction [[Doxorubicin results in increased detection of oxidative stress] which results in decreased abundance of Glutathione], in Kidney (PMID 39029857)
- the compound inhibits the reaction [[Doxorubicin results in increased detection of oxidative stress] which results in decreased glutathione peroxidase activity], in Heart (PMID 39029857)
- the compound inhibits the reaction [[Doxorubicin results in increased detection of oxidative stress] which results in decreased glutathione peroxidase activity], in Kidney (PMID 39029857)
- the compound inhibits the reaction [[Doxorubicin results in increased detection of oxidative stress] which results in decreased superoxide dismutase activity], in Heart (PMID 39029857)
- the compound inhibits the reaction [[Doxorubicin results in increased detection of oxidative stress] which results in decreased superoxide dismutase activity], in Kidney (PMID 39029857)
- the compound inhibits the reaction [[Doxorubicin results in increased detection of oxidative stress] which results in increased abundance of Malondialdehyde], in Heart (PMID 39029857)
- the compound inhibits the reaction [[Doxorubicin results in increased detection of oxidative stress] which results in increased abundance of Malondialdehyde], in Kidney (PMID 39029857)
- the compound affects glutathione metabolic process, in Blood (PMID 22317828)
- the compound affects glutathione metabolic process, in Liver (PMID 22317828)
- [the compound affects glutathione metabolic process] which results in decreased abundance of Glutathione, in Blood (PMID 22317828)
- [the compound affects glutathione metabolic process] which results in decreased abundance of Glutathione, in Liver (PMID 22317828)
- the compound inhibits the reaction [[Isoproterenol affects glutathione metabolic process] which results in decreased abundance of Glutathione], in Heart, Mitochondria (PMID 35430261)
- [azo rubin S co-treated with the compound] affects glutathione metabolic process, in Blood (PMID 22317828)
- [azo rubin S co-treated with the compound] affects glutathione metabolic process, in Liver (PMID 22317828)
- [[azo rubin S co-treated with the compound] affects glutathione metabolic process] which results in decreased abundance of Glutathione, in Blood (PMID 22317828)
- [[azo rubin S co-treated with the compound] affects glutathione metabolic process] which results in decreased abundance of Glutathione, in Liver (PMID 22317828)
- the compound inhibits the reaction [Doxorubicin results in decreased glutathione peroxidase activity], in Heart (PMID 39029857)
- the compound inhibits the reaction [Doxorubicin results in decreased glutathione peroxidase activity], in Kidney (PMID 39029857)
- the compound inhibits the reaction [Isoproterenol results in decreased glutathione peroxidase activity], in Heart, Mitochondria (PMID 35430261)
- the compound inhibits the reaction [Isoproterenol results in decreased glutathione transferase activity], in Heart, Mitochondria (PMID 35430261)
- the compound results in decreased glutathione transferase activity, in Blood (PMID 22317828)
- the compound results in decreased glutathione transferase activity, in Liver (PMID 22317828)
- [azo rubin S co-treated with the compound] results in decreased glutathione transferase activity, in Blood (PMID 22317828)
- [azo rubin S co-treated with the compound] results in decreased glutathione transferase activity, in Liver (PMID 22317828)
- the compound results in increased L-alanine:2-oxoglutarate aminotransferase activity, in Serum (PMID 22317828)
- [the compound results in increased L-alanine:2-oxoglutarate aminotransferase activity] which results in increased activity of GPT protein, in Serum (PMID 22317828)
- [azo rubin S co-treated with the compound] results in increased L-alanine:2-oxoglutarate aminotransferase activity, in Serum (PMID 22317828)
- the compound results in increased L-aspartate:2-oxoglutarate aminotransferase activity, in Serum (PMID 22317828)
- [azo rubin S co-treated with the compound] results in increased L-aspartate:2-oxoglutarate aminotransferase activity, in Serum (PMID 22317828)
- [[azo rubin S co-treated with the compound] results in increased L-aspartate:2-oxoglutarate aminotransferase activity] which results in increased activity of GPT protein, in Serum (PMID 22317828)
- the compound inhibits the reaction [[Isoproterenol affects lipid catabolic process] which results in increased abundance of Thiobarbituric Acid Reactive Substances], in Heart, Mitochondria (PMID 35430261)
- the compound inhibits the reaction [Isoproterenol results in increased necrotic cell death], in Myocardium (PMID 35430261)
- the compound inhibits the reaction [Doxorubicin results in decreased superoxide dismutase activity], in Heart (PMID 39029857)
- the compound inhibits the reaction [Doxorubicin results in decreased superoxide dismutase activity], in Kidney (PMID 39029857)
- the compound inhibits the reaction [Isoproterenol results in decreased superoxide dismutase activity], in Heart, Mitochondria (PMID 35430261)
- the compound results in decreased superoxide dismutase activity, in Blood (PMID 22317828)
- the compound results in decreased superoxide dismutase activity, in Liver (PMID 22317828)
- [azo rubin S co-treated with the compound] results in decreased superoxide dismutase activity, in Blood (PMID 22317828)
- [azo rubin S co-treated with the compound] results in decreased superoxide dismutase activity, in Liver (PMID 22317828)
- the compound inhibits the reaction [[Doxorubicin affects urate metabolic process] which results in increased abundance of Uric Acid], in Serum (PMID 39029857)
- the compound affects urea metabolic process, in Serum (PMID 22317828)
- [the compound affects urea metabolic process] which results in increased abundance of Urea, in Serum (PMID 22317828)
- [the compound affects urea metabolic process] which results in increased abundance of vanillin, in Serum (PMID 22317828)
- [azo rubin S co-treated with the compound] affects urea metabolic process, in Serum (PMID 22317828)
- [[azo rubin S co-treated with the compound] affects urea metabolic process] which results in increased abundance of Urea, in Serum (PMID 22317828)

Compound: anethole (MeSH C006578)
